Reaction: Pail345p hs 18 0 18 2 (MNXM147551) + H2O (WATER) = Pail45p hs 18 0 18 2 (MNXM147563) + phosphate (MNXM9)
Not balanced or not checked.
Compounds:
- Pail345p hs 18 0 18 2 (MNXM147551; biggM:pail345p_hs_18_0_18_2)
- H2O (WATER; mnx:WATER), H2O, charge 0, SMILES [H]O[H]
- Pail45p hs 18 0 18 2 (MNXM147563; biggM:pail45p_hs_18_0_18_2)
- phosphate (MNXM9; chebi:43474), HO4P, charge -2, SMILES [H]OP(=O)([O-])[O-]

The same reaction in each source database:
- BiGG: Phosphate + Pail45p hs 18 0 18 2[c] = H2O H2O + Pail345p hs 18 0 18 2[c]

Names: PI345P3P 18 0 18 2

Source identifiers: BiGG PI345P3P_18_0_18_2
MetaNetX MNXR102669
